MNXR143300: Phospholipase A2 (18:0/18:3(5Z,12Z,15Z))

Reaction: Pinolenic acid (18:3(5Z,9Z,12Z)) (MNXM145797) + 1-octadecanoyl-sn-glycero-3-phosphoethanolamine (MNXM722840) = Phosphatidylethanolamine (18:0/18:3(5Z,9Z,12Z)) (MNXM145916) + H2O (WATER)
Not balanced or not checked.

The same reaction in each source database:
- BiGG PLPSA21801835Z9Z12Z (Phospholipase A2 (18:0/18:3(5Z,12Z,15Z))): H+ + 1-Acyl-sn-glycero-3-phosphoethanolamine (n-C18:0) + Pinolenic acid (18:3(5Z,9Z,12Z)) = H2O H2O + Phosphatidylethanolamine (18:0/18:3(5Z,9Z,12Z))
